MNXR168185: 21S rRNA pseudouridine(2819) synthase

Reaction: uridine(2819) in 21S rRNA (MNXM1089917) = pseudouridine(2819) in 21S rRNA (MNXM1089918)
Not balanced or not checked.
Compounds:
- uridine(2819) in 21S rRNA (MNXM1089917; rheaG:10113)
- pseudouridine(2819) in 21S rRNA (MNXM1089918; rheaG:10114)
EC numbers: 5.4.99.43 (21S rRNA pseudouridine(2819) synthase)

The same reaction in each source database:
- Rhea 42556: uridine(2819) in 21S rRNA = pseudouridine(2819) in 21S rRNA
